Regulon: BLA_0357 regulon
Organism: Bifidobacterium breve DSM 20213
Source: RegPrecise 3
Regulator type: Transcription factor
Size: 2 genes in 2 operons
Method: comparative genomics reconstruction; positions are relative to the first gene's start codon
Biological process: Galactooligosaccharide utilization
Regulator family: ROK
Regulator locus tag: BIFBRE_00264
Regulog: BLA_0357 - Bifidobacteriaceae

Regulated operons:
- glgX. Site: TTTTGCAAATTTCTTTTCATAAA at -215 (score 6.3). Genes: glgX (BIFBRE_00259): Glycogen debranching enzyme (EC 3.2.1.-).
- BLA_0357. Site: ATTTCAAAAAGTCTTTTGCTAAA at -75 (score 5.2). Genes: BLA_0357 (BIFBRE_00264): Transcriptional regulator, ROK family.
